surfactin/lichenysin synthetase B
KEGG ortholog K15655
Symbol: srfAB, licB, lchAB

Pathways
- Nonribosomal peptide structures (map01054)
- Quorum sensing (map02024)

Functional classification
- KEGG Orthology (KO) > Brite Hierarchies > Protein families: metabolism > Polyketide biosynthesis proteins
- Polyketide biosynthesis proteins > Nonribosomal peptide synthetase (NRPS) > Linear NRPS > Surfactin family lipopeptide synthetase

Genes in model organisms
- Bacillus subtilis subsp. subtilis 168: srfAB

References
- Nerurkar AS. Structural and molecular characteristics of lichenysin and its relationship with surface activity. Adv Exp Med Biol 672:304-15 (2010) doi:10.1007/978-1-4419-5979-9_23
- Tapi A et al. New approach for the detection of non-ribosomal peptide synthetase genes in Bacillus strains by polymerase chain reaction. Appl Microbiol Biotechnol 85:1521-31 (2010) doi:10.1007/s00253-009-2176-4
- Konz D et al. Molecular and biochemical characterization of the protein template controlling biosynthesis of the lipopeptide lichenysin. J Bacteriol 181:133-40 (1999) PMID:9864322
